Ischemia/reperfusion (I/R) injury of the myocardium
L-Arginine-Nitric Oxide-Asymmetric Dimethylarginine Pathway and the Coronary Circulation: Translation of Basic Science Results to Clinical Practice. Attila Cziráki, et al. Front Pharmacol. 2020;11:569914. PMC7550781, F3

Schematic illustration of ischemia/reperfusion (I/R) injury of the myocardium. Prolonged ischemia reperfusion elicits serious injury to the microvascular segment of coronary circulation. Among others, perfusion pressure decreases, glycocalyx degrades, endothelium became impaired, and increased leucocyte adhesion as well as platelet aggregation occurs. Moreover, during ischemia some of the endothelial cells become necrotic and together with other cells produce debris. All of these events reduce the diameter of microvessels’ lumen. In addition, reperfusion initiates a series of events, including increased level of endothelin-1 and asymmetric dimethylarginine (ADMA), the latter activates the vascular renin angiotensin system followed by activation of nicotinamide adenine dinucleotide phosphate (NADPH)-oxidase and increased superoxide as well as peroxynitrite production, and increases constrictor prostanoid level, all of which constrict microvessels. In subsequent pro-inflammatory conditions cytokines are produced, initiating a full inflammatory response, apoptosis, and necrosis. Elevated levels of ADMA contribute to these events by blocking and uncoupling endothelial nitric oxide synthases (eNOS)/inducible NOS (iNOS) leading to superoxide production and thus exogenous L-arginine may provide beneficial effects.
